ModelSEED biochemistry: EC 1.14.13 (part 4 of 9)

1155 reactions.

taxifolin,NADPH:oxygen oxidoreductase (8-hydroxylating) (rxn02600): NADPH + O2 + H+ + Taxifolin => H2O + NADP + 2,3-Dihydrogossypetin. EC 1.14.13.19; KEGG R03638; MetaCyc TAXIFOLIN-8-MONOOXYGENASE-RXN; also called taxifolin 8-monooxygenase; taxifolin hydroxylase; taxifolin,NAD(P)H:oxygen oxidoreductase (8-hydroxylating)
taxifolin hydroxylase (rxn27276): O2 + H+ + Taxifolin + NADH-P-OR-NOP <=> H2O + 2,3-Dihydrogossypetin + NAD-P-OR-NOP. EC 1.14.13.19; MetaCyc TAXIFOLIN-8-MONOOXYGENASE-RXN; also called taxifolin 8-monooxygenase; taxifolin,NAD(P)H:oxygen oxidoreductase (8-hydroxylating)
2,4-dichlorophenol,NADPH:oxygen oxidoreductase(6-hydroxylating) (rxn02807): NADPH + O2 + H+ + 2,4-Dichlorophenol => H2O + NADP + 3,5-Dichlorocatechol. EC 1.14.13.20; KEGG R03997; MetaCyc 24-DICHLOROPHENOL-6-MONOOXYGENASE-RXN; Rhea 20920, 20921, 20922, 20923; also called 2,4-dichlorophenol 6-monooxygenase; 2,4-dichlorophenol hydroxylase; 2,4-dichlorophenol monooxygenase; 2,4-dichlorophenol,NADPH:oxygen oxidoreductase (6-hydroxylating)
4-chloro-2-methylphenol hydroxylase (rxn25897): NADPH + O2 + H+ + 4-Chloro-2-methylphenol => H2O + NADP + 5-Chloro-3-methylcatechol. EC 1.14.13.20; MetaCyc RXN-9866; also called 4-chloro-2-methylphenol 6-monooxygenase
2-chloro-4-methylphenol hydroxylase (rxn25919): NADPH + O2 + H+ + 2-Chloro-p-cresol => H2O + NADP + 3-chloro-5-methylcatechol. EC 1.14.13.20; MetaCyc RXN-9900; also called 2-chloro-4-methylphenol 6-monooxygenase
flavonoid,NADPH:oxygen oxidoreductase (3'-hydroxylating) (rxn01765): NADPH + O2 + H+ + Naringenin => H2O + NADP + Eriodictyol. EC 1.14.13.21, 1.14.13.88; KEGG R02442; also called flavanone,NADPH:oxygen oxidoreductase; naringenin,NADPH:oxygen oxidoreductase (3'-hydroxylating)
flavonoid,NADPH:oxygen oxidoreductase (3'-hydroxylating) (rxn02239): NADPH + O2 + H+ + Aromadendrin => H2O + NADP + Taxifolin. EC 1.14.13.21, 1.14.13.88; KEGG R03124; MetaCyc RXN-525; also called dihydrokaempferol,NADPH:oxygen oxidoreductase (3'-hydroxylating); flavanone,NADPH:oxygen oxidoreductase
flavonoid,NADPH:oxygen oxidoreductase (3'-hydroxylating) (rxn04392): NADPH + O2 + H+ + Apigenin => H2O + NADP + Luteolin. EC 1.14.13.21; KEGG R06537; MetaCyc RXN-7651; also called apigenin,NADPH:oxygen oxidoreductase (3'-hydroxylating)
flavonoid,NADPH:oxygen oxidoreductase (3'-hydroxylating) (rxn04393): NADPH + O2 + 2 H+ + Luteolin => H2O + NADP + Quercetin. EC 1.14.13.21; KEGG R06538; MetaCyc RXN-12510
flavonoid,NADPH:oxygen oxidoreductase (3'-hydroxylating) (rxn06426): NADPH + O2 + Flavonoid <=> H2O + NADP + H+ + 3'-Hydroxyflavonoid. EC 1.14.13.21; KEGG R03615; not balanced as written (CI:2)
flavonoid,NADPH:oxygen oxidoreductase (3'-hydroxylating) (rxn07792): NADPH + O2 + H+ + Liquiritigenin => H2O + NADP + Butin. EC 1.14.13.21; KEGG R08002
flavonoid,NADPH:oxygen oxidoreductase (3'-hydroxylating) (rxn07822): NADPH + O2 + H+ + Garbanzol => H2O + NADP + Fustin. EC 1.14.13.21; KEGG R08032
flavonoid 3'-hydroxylase (rxn19707): NADPH + O2 + H+ + Flavonoids <=> H2O + NADP + 3prime-Hydroxy-Flavonoids. EC 1.14.13.21; MetaCyc FLAVONOID-3-MONOOXYGENASE-RXN; also called NADPH:flavonoid-3'-hydroxylase; flavonoid 3'-monooxygenase; flavonoid 3-hydroxylase (erroneous); flavonoid 3-monooxygenase (erroneous); not balanced as written (CPDFORMERROR)
RXN-7652.c (rxn24348): NADPH + O2 + H+ + Naringenin => H2O + NADP + Eriodictyol. EC 1.14.13.21; MetaCyc RXN-7652
Flavonoid 3'-hydroxylase (rxn27857): NADPH + O2 + Flavonoids <=> H2O + NADP + 3-Hydroxy-Flavonoids. EC 1.14.13.21; also called Flavonoid 3'-monooxygenase; not balanced as written (CPDFORMERROR)
RXN-7651.r (rxn27859): NADPH + O2 + H+ + Apigenin => H2O + NADP + Luteolin. EC 1.14.13.21; KEGG R06537; MetaCyc RXN-7651; also called apigenin,NADPH:oxygen oxidoreductase (3'-hydroxylating); flavonoid,NADPH:oxygen oxidoreductase (3'-hydroxylating); obsolete duplicate of rxn04392
RXN-525.r (rxn28307): NADPH + O2 + H+ + Aromadendrin => H2O + NADP + Taxifolin. EC 1.14.13.21, 1.14.13.88; KEGG R03124; MetaCyc RXN-525; also called dihydrokaempferol,NADPH:oxygen oxidoreductase (3'-hydroxylating); flavanone,NADPH:oxygen oxidoreductase; flavonoid,NADPH:oxygen oxidoreductase (3'-hydroxylating); obsolete duplicate of rxn02239
RXN-7652.r (rxn28346): NADPH + O2 + H+ + Naringenin => H2O + NADP + Eriodictyol. EC 1.14.13.21, 1.14.13.88; KEGG R02442; also called flavanone,NADPH:oxygen oxidoreductase; flavonoid,NADPH:oxygen oxidoreductase (3'-hydroxylating); naringenin,NADPH:oxygen oxidoreductase (3'-hydroxylating); obsolete duplicate of rxn01765
cytochrome P450 75A5 / flavonoid 3'-monooxygenase / flavonoid 3'-hydroxylase (F3'H) (F3'5'H) (TT7) (rxn31368): NADPH + O2 + Naringenin <=> H2O + NADP + Eriodictyol. EC 1.14.13.21; not balanced as written (CPDFORMERROR)
cytochrome P450 75A5 / flavonoid 3'-monooxygenase / flavonoid 3'-hydroxylase (F3'H) (F3'5'H) (TT7) (rxn31370): NADPH + O2 + Dihydrokaempferol <=> H2O + NADP + Taxifolin. EC 1.14.13.21; not balanced as written (CPDFORMERROR)
Flavonoid 3'-hydroxylase (rxn37679): NADPH + O2 + H+ + Flavonoids <=> H2O + NADP + 3prime-Hydroxy-Flavonoids. EC 1.14.13.21; MetaCyc FLAVONOID-3-MONOOXYGENASE-RXN; also called NADPH:flavonoid-3'-hydroxylase; flavonoid 3'-monooxygenase; flavonoid 3-hydroxylase (erroneous); flavonoid 3-monooxygenase (erroneous); not balanced as written (CPDFORMERROR); obsolete duplicate of rxn19707
Cyclohexanone,NADPH:oxygen oxidoreductase (6-hydroxylating 1,2-lactonizing) (rxn01598): NADPH + O2 + H+ + Cyclohexanone => H2O + NADP + 2-Oxepanone. EC 1.14.13.22; KEGG R02231; MetaCyc CYCLOHEXANONE-MONOOXYGENASE-RXN; Rhea 24068, 24069, 24070, 24071; also called 1,2-lactonizing); Cyclohexanone,NADPH:oxygen oxidoreductase (6-hydroxylating; cyclohexanone 1,2-monooxygenase; cyclohexanone monooxygenase
R06622 (rxn04472): NADPH + O2 + H+ + 2-Hydroxycyclohexan-1-one => H2O + NADP + 1-Oxa-2-oxo-3-hydroxycycloheptane. EC 1.14.13.22; KEGG R06622
3-hydroxybenzoate,NADPH:oxygen oxidoreductase (4-hydroxylating) (rxn01189): NADPH + O2 + H+ + 3-Hydroxybenzoate => H2O + NADP + Protocatechuate. EC 1.14.13.23; KEGG R01628; MetaCyc 3-HYDROXYBENZOATE-4-MONOOXYGENASE-RXN; Rhea 11480, 11481, 11482, 11483; also called 3-hydroxybenzoate 4-hydroxylase; 3-hydroxybenzoate 4-monooxygenase
3-hydroxybenzoate,NADH:oxygen oxidoreductase (6-hydroxylating) (rxn01884): NADH + O2 + H+ + 3-Hydroxybenzoate => H2O + NAD + Gentisate. EC 1.14.13.24; KEGG R02589; MetaCyc 3-HYDROXYBENZOATE-6-MONOOXYGENASE-RXN; Rhea 22692, 22693, 22694, 22695; also called 3-hydroxybenzoate 6-hydroxylase; 3-hydroxybenzoate 6-monooxygenase; 3-hydroxybenzoic acid-6-hydroxylase; m-hydroxybenzoate 6-hydroxylase
unnamed reaction (rxn41252): NADH + O2 + H+ + 3-hydroxy-4-methyl-benzoate => H2O + NAD + 4-methylgentisate. EC 1.14.13.24; MetaCyc RXN-16949
Methane,NADH:oxygen oxidoreductase (hydroxylating) (rxn00843): NADH + O2 + H+ + Methane => H2O + NAD + Methanol. EC 1.14.13.25; KEGG R01142; MetaCyc METHANE-MONOOXYGENASE-RXN; Rhea 13637, 13638, 13639, 13640; also called methane hydroxylase; methane monooxygenase (soluble); methane,NAD(P)H:oxygen oxidoreductase (hydroxylating)
methane,NADPH:oxygen oxidoreductase (hydroxylating) (rxn00844): NADPH + O2 + H+ + Methane => H2O + NADP + Methanol. EC 1.14.13.25; KEGG R01143; MetaCyc METHANE-MONOOXYGENASE-RXN; Rhea 13641, 13642, 13643, 13644; also called methane hydroxylase; methane monooxygenase (soluble); methane,NAD(P)H:oxygen oxidoreductase (hydroxylating)
Alkene,NADH:oxygen oxidoreductase (hydroxylating) (rxn06255): NADH + O2 + H+ + Alkene <=> H2O + NAD + Epoxide. EC 1.14.13.25; KEGG R02823
methane hydroxylase (rxn20189): O2 + H+ + Methane + NADH-P-OR-NOP <=> H2O + Methanol + NAD-P-OR-NOP. EC 1.14.13.25; MetaCyc METHANE-MONOOXYGENASE-RXN; also called methane monooxygenase (soluble); methane,NAD(P)H:oxygen oxidoreductase (hydroxylating)
1-acyl-2-oleoyl-sn-glycero-3-phosphocholine:NADH:oxygen oxidoreductase (12-hydroxylating) (rxn02487): NADH + O2 + H+ + 1-Acyl-2-oleoyl-sn-glycero-3-phosphocholine <=> H2O + NAD + 1-Acyl-2-[(S)-12-hydroxyoleoyl]-sn-glycero-3-phosphocholine. EC 1.14.13.26; KEGG R03476; also called 1-acyl-2-oleoyl-sn-glycero-3-phosphocholine:NADH:oxygen; oxidoreductase (12-hydroxylating)
1-acyl-2-oleoyl-sn-glycero-3-phosphocholine,NADH:oxygen oxidoreductase (12-hydroxylating) (rxn20575): NADH + O2 + H+ + 1-ACYL-2-OLEOYL-SN-GLYCERO-3-PHOSPHOCHOL <=> H2O + NAD + 1-ACYL-2-S-12-HYDROXYOLEOYL-SN-GLYCE. EC 1.14.13.26; MetaCyc PHOSPHATIDYLCHOLINE-12-MONOOXYGENASE-RXN; also called oleate delta12-hydroxylase; oleate delta12-monooxygenase; phosphatidylcholine 12-monooxygenase; ricinoleic acid synthase
4-aminobenzoate,NADH:oxygen oxidoreductase (1-hydroxylating, decarboxylating) (rxn01863): NADH + O2 + 2 H+ + ABEE => H2O + NAD + CO2 + p-Aminophenol. EC 1.14.13.27; KEGG R02561; MetaCyc 4-AMINOBENZOATE-1-MONOOXYGENASE-RXN; Rhea 11052, 11053, 11054, 11055; also called 4-aminobenzoate 1-monooxygenase; 4-aminobenzoate hydroxylase; 4-aminobenzoate monooxygenase; 4-aminobenzoate,NAD(P)H:oxygen oxidoreductase (1-hydroxylating, decarboxylating)
4-aminobenzoate,NADPH:oxygen oxidoreductase (1-hydroxylating, decarboxylating) (rxn01864): NADPH + O2 + 2 H+ + ABEE => H2O + NADP + CO2 + p-Aminophenol. EC 1.14.13.27; KEGG R02562; MetaCyc 4-AMINOBENZOATE-1-MONOOXYGENASE-RXN; Rhea 11056, 11057, 11058, 11059; also called 4-aminobenzoate 1-monooxygenase; 4-aminobenzoate hydroxylase; 4-aminobenzoate monooxygenase; 4-aminobenzoate,NAD(P)H:oxygen oxidoreductase (1-hydroxylating, decarboxylating)
4-aminobenzoate hydroxylase (rxn18920): O2 + 2 H+ + ABEE + NADH-P-OR-NOP <=> H2O + CO2 + p-Aminophenol + NAD-P-OR-NOP. EC 1.14.13.27; MetaCyc 4-AMINOBENZOATE-1-MONOOXYGENASE-RXN; also called 4-aminobenzoate 1-monooxygenase; 4-aminobenzoate monooxygenase; 4-aminobenzoate,NAD(P)H:oxygen oxidoreductase (1-hydroxylating, decarboxylating)
(6aR,11aR)-3,9-dihydroxypterocarpan,NADPH:oxygen oxidoreductase (6a-hydroxylating) (rxn02470): NADPH + O2 + H+ + (6aR,11aR)-3,9-Dihydroxypterocarpan => H2O + NADP + (-)-Glycinol. EC 1.14.13.28; KEGG R03452; MetaCyc RXN-4505; also called (6a-hydroxylating); (6aR,11aR)-3,9-dihydroxypterocarpan,NADPH:oxygen oxidoreductase; 3,9-dihydroxypterocarpan 6a-hydroxylase; 3,9-dihydroxypterocarpan 6a-monooxygenase
(6aR,11aR)-3,9-dihydroxypterocarpan,NADPH:oxygen oxidoreductase (6a-hydroxylating) (rxn23952): NADPH + O2 + H+ + (6aR,11aR)-3,9-Dihydroxypterocarpan => H2O + NADP + (-)-Glycinol. EC 1.14.13.28; KEGG R03452; MetaCyc RXN-4505; also called (6a-hydroxylating); (6aR,11aR)-3,9-dihydroxypterocarpan,NADPH:oxygen oxidoreductase; 3,9-dihydroxypterocarpan 6a-hydroxylase; 3,9-dihydroxypterocarpan 6a-monooxygenase; obsolete duplicate of rxn02470
4-nitrophenol,NADH:oxygen oxidoreductase (2-hydroxylating) (rxn02165): NADH + O2 + H+ + PNP => H2O + NAD + 4-Nitrocatechol. EC 1.14.13.29; KEGG R03023; MetaCyc 4-NITROPHENOL-2-MONOOXYGENASE-RXN; Rhea 12568, 12569, 12570, 12571; also called 4-nitrophenol 2-monooxygenase; 4-nitrophenol hydroxylase; 4-nitrophenol-2-hydroxylase
unnamed reaction (rxn41768): NADPH + O2 + H+ + PNP => H2O + NADP + 4-Nitrocatechol. EC 1.14.13.29; MetaCyc RXN-14162; Rhea 26205, 26206, 26207, 26208
(6Z,8E,10E,14Z)-(5S,12R)-5,12-Dihydroxyicosa-6,8,10,14-tetraenoate,NADPH:oxygen oxidoreductase (20-hydroxylating) (rxn02726): NADPH + O2 + H+ + Leukotriene B4 => H2O + NADP + 20-OH-LTB4. EC 1.14.13.30; KEGG R03866; MetaCyc LEUKOTRIENE-B4-20-MONOOXYGENASE-RXN; also called (6Z,8E,10E,14Z)-(5S,12R)-5,12-Dihydroxyicosa-6,8,10,14-; LTB4 20-hydroxylase; LTB4 omega-hydroxylase; leucotriene-B4 omega-hydroxylase
alpha-tocopherol omega-hydroxylase (rxn21302): NADPH + O2 + H+ + Vitamin E => H2O + NADP + 13'-OH-alpha-tocopherol. EC 1.14.13.30; MetaCyc RXN-11003
alpha-tocopherol omega-hydroxylase (rxn21303): NADPH + O2 + H+ + Vitamin E => H2O + NADP + 13'-OH-alpha-tocopherol. EC 1.14.13.30; MetaCyc RXN-11003; obsolete duplicate of rxn21302
nitrophenol oxygenase (rxn00597): NADPH + O2 + 4 H+ + 2-Nitrophenol => H2O + NADP + Nitrite + Catechol. EC 1.14.13.31; MetaCyc 2-NITROPHENOL-2-MONOOXYGENASE-RXN; also called 2-nitrophenol 2-monooxygenase; 2-nitrophenol oxygenase; 2-nitrophenol,NADPH:oxygen 2-oxidoreductase (2-hydroxylating,; 2-nitrophenol,NADPH:oxygen 2-oxidoreductase (2-hydroxylating, nitrite-forming); not balanced as written (CI:-2)
2-nitrophenol,NADPH:oxygen 2-oxidoreductase (2-hydroxylating, nitrite-forming) (rxn14269): 2 NADPH + O2 + 3 H+ + 2-Nitrophenol => H2O + 2 NADP + Nitrite + Catechol. EC 1.14.13.31; KEGG R00828; MetaCyc 2-NITROPHENOL-2-MONOOXYGENASE-RXN; Rhea 19457, 19458, 19459, 19460; also called 2-nitrophenol,NADPH:oxygen 2-oxidoreductase (2-hydroxylating,nitrite-forming)
albendazole,NADPH:oxygen oxidoreductase (sulfoxide-forming) (rxn02635): NADPH + O2 + H+ + Albendazole => H2O + NADP + Albendazole S-oxide. EC 1.14.13.32; KEGG R03712; MetaCyc ALBENDAZOLE-MONOOXYGENASE-RXN; Rhea 10796, 10797, 10798, 10799; also called albendazole monooxygenase; albendazole oxidase; albendazole sulfoxidase
4-hydroxybenzoate,NADH:oxygen oxidoreductase (3-hydroxylating) (rxn00960): NADH + O2 + H+ + 4-Hydroxybenzoate => H2O + NAD + Protocatechuate. EC 1.14.13.33; KEGG R01296; MetaCyc 1.14.13.33-RXN; Rhea 19473, 19474, 19475, 19476; also called 4-hydroxybenzoate 3-hydroxylase; 4-hydroxybenzoate 3-monooxygenase (reduced nicotinamide adenine dinucleotide (phosphate)); 4-hydroxybenzoate 3-monooxygenase [NAD(P)H]; 4-hydroxybenzoate,NAD(P)H:oxygen oxidoreductase (3-hydroxylating)
4-hydroxybenzoate 3-monooxygenase [NAD(P)H] (rxn17079): O2 + H+ + 4-Hydroxybenzoate + NADH-P-OR-NOP <=> H2O + Protocatechuate + NAD-P-OR-NOP. EC 1.14.13.33; MetaCyc 1.14.13.33-RXN; also called 4-hydroxybenzoate 3-hydroxylase; 4-hydroxybenzoate 3-monooxygenase (reduced nicotinamide adenine dinucleotide (phosphate)); 4-hydroxybenzoate,NAD(P)H:oxygen oxidoreductase (3-hydroxylating); 4-hydroxybenzoate-3-hydroxylase
(7E,9E,11Z,14Z)-(5S,6R)-6-(cystein-S-yl)-5-hydroxyicosa-7,9,11,14-tetraenoate,NADPH:oxygen oxidoreductase (20-hydroxylating) (rxn02967): NADPH + O2 + H+ + LTE4 => H2O + NADP + 20-OH-LTE4. EC 1.14.13.34; KEGG R04256; MetaCyc LEUKOTRIENE-E4-20-MONOOXYGENASE-RXN; Rhea 24120, 24121, 24122, 24123; also called (7E,9E,11Z,14Z)-(5S,6R)-6-(cystein-S-yl)-5-hydroxyicosa-7,9,11,14-; leukotriene-E4 20-monooxygenase; leukotriene-E4 omega-hydroxylase; tetraenoate,NADPH:oxygen oxidoreductase (20-hydroxylating)
Nitrogenous compounds,NADH:oxygen oxidoreductase (3-hydroxylating, (rxn00110): NADH + O2 + Nitrogenous compounds <=> NAD + NH3 + Carboxylic acid. EC 1.14.13.35; also called deaminating); not balanced as written (MI:C:1/H:2|CI:2)
Nitrogenous compounds,NADPH:oxygen oxidoreductase (3-hydroxylating, (rxn00111): NADPH + O2 + Nitrogenous compounds <=> NADP + NH3 + Carboxylic acid. EC 1.14.13.35; also called deaminating); not balanced as written (MI:C:1/H:2|CI:2)
Anthranilate,NADPH:oxygen oxidoreductase (3-hydroxylating, deaminating) (rxn00722): NADPH + O2 + 2 H+ + Anthranilate => NADP + NH3 + 2,3-Dihydroxybenzoate. EC 1.14.13.35; KEGG R00980; MetaCyc 1.14.13.35-RXN; Rhea 21236, 21237, 21238, 21239; also called Anthranilate,NADPH:oxygen oxidoreductase (3-hydroxylating,; anthranilate 2,3-dioxygenase (deaminating); anthranilate 2,3-hydroxylase (deaminating); anthranilate 3-monooxygenase (deaminating)
trans-5-O-(4-coumaroyl)-D-quinate,NADPH:oxygen oxidoreductase (3'-hydorxylating) (rxn03016): NADPH + O2 + H+ + p-Coumaroyl quinic acid => H2O + NADP + Chlorogenate. EC 1.14.13.36; KEGG R04342; MetaCyc 1.14.13.36-RXN; also called 5-O-(4-coumaroyl)-D-quinate 3'-monooxygenase; 5-O-(4-coumaroyl)-D-quinate/shikimate 3'-hydroxylase; coumaroylquinate(coumaroylshikimate) 3'-monooxygenase; trans-5-O-(4-coumaroyl)-D-quinate,NADPH:oxygen oxidoreductase
trans-5-O-(4-coumaroyl)-D-shikimate,NADPH:oxygen oxidoreductase (rxn04436): 4-Coumaroylshikimate => 5-O-Caffeoylshikimic acid. EC 1.14.13.36; also called (3'-hydorxylating); not balanced as written (MI:O:1)
trans-5-O-(4-coumaroyl)-D-shikimate,NADPH:oxygen oxidoreductase (3'-hydorxylating) (rxn07118): NADPH + O2 + H+ + 4-Coumaroylshikimate => H2O + NADP + 5-O-Caffeoylshikimic acid. EC 1.14.13.36; KEGG R06582
trans-5-O-(4-coumaroyl)-D-quinate,NADPH:oxygen oxidoreductase (3'-hydroxylating) (rxn17080): NADPH + O2 + H+ + p-Coumaroyl quinic acid => H2O + NADP + Chlorogenate. EC 1.14.13.36; KEGG R04342; MetaCyc 1.14.13.36-RXN; also called 5-O-(4-coumaroyl)-D-quinate 3'-monooxygenase; 5-O-(4-coumaroyl)-D-quinate/shikimate 3'-hydroxylase; coumaroylquinate(coumaroylshikimate) 3'-monooxygenase; trans-5-O-(4-coumaroyl)-D-quinate,NADPH:oxygen oxidoreductase; obsolete duplicate of rxn03016, rxn33793
RXN-2581.c (rxn23801): NADPH + O2 + H+ + 4-Coumaroylshikimate => H2O + NADP + caffeoylshikimate. EC 1.14.13.36; MetaCyc RXN-2581
RXN-2581.r (rxn23802): NADPH + O2 + H+ + 4-Coumaroylshikimate => H2O + NADP + caffeoylshikimate. EC 1.14.13.36; MetaCyc RXN-2581; obsolete duplicate of rxn23801
trans-5-O-(4-coumaroyl)-D-shikimate,NADPH:oxygen oxidoreductase (3'-hydorxylating) (rxn33553): NADPH + O2 + H+ + 4-Coumaroylshikimate => H2O + NADP + 5-O-Caffeoylshikimic acid. EC 1.14.13.36; KEGG R06582; obsolete duplicate of rxn07118, rxn33554
trans-5-O-(4-coumaroyl)-D-shikimate,NADPH:oxygen oxidoreductase (3'-hydorxylating) (rxn33554): NADPH + O2 + H+ + 4-Coumaroylshikimate => H2O + NADP + 5-O-Caffeoylshikimic acid. EC 1.14.13.36; KEGG R06582; obsolete duplicate of rxn07118, rxn33553
trans-5-O-(4-coumaroyl)-D-quinate,NADPH:oxygen oxidoreductase (3'-hydorxylating) (rxn33793): NADPH + O2 + H+ + p-Coumaroyl quinic acid => H2O + NADP + Chlorogenate. EC 1.14.13.36; KEGG R04342; MetaCyc 1.14.13.36-RXN; also called 5-O-(4-coumaroyl)-D-quinate 3'-monooxygenase; 5-O-(4-coumaroyl)-D-quinate/shikimate 3'-hydroxylase; coumaroylquinate(coumaroylshikimate) 3'-monooxygenase; trans-5-O-(4-coumaroyl)-D-quinate,NADPH:oxygen oxidoreductase; obsolete duplicate of rxn03016, rxn17080
(S)-N-methylcanadine,NADPH:oxygen oxidoreductase (14-hydroxylating) (rxn02715): NADPH + O2 + (S)-N-Methylcanadine => H2O + NADP + Allocryptopine. EC 1.14.13.37; KEGG R03842; MetaCyc 1.14.13.37-RXN; also called (S)-cis-N-methyltetrahydroberberine 14-monooxygenase; (S)-cis-N-methyltetrahydroprotoberberine-14-hydroxylase; methyltetrahydroprotoberberine 14-hydroxylase; methyltetrahydroprotoberberine 14-monooxygenase
(S)-cis-N-methylstylopine,NADPH:oxygen oxidoreductase (14-hydroxylating) (rxn03215): NADPH + O2 + (S)-cis-N-methylstylopine => H2O + NADP + Protopine. EC 1.14.13.37; KEGG R04700; MetaCyc RXN-8180; also called (14-hydroxylating); (S)-cis-N-methylstylopine,NADPH:oxygen oxidoreductase
RXN-8180.v (rxn24667): NADPH + O2 + (S)-cis-N-methylstylopine => H2O + NADP + Protopine. EC 1.14.13.37; KEGG R04700; MetaCyc RXN-8180; also called (14-hydroxylating); (S)-cis-N-methylstylopine,NADPH:oxygen oxidoreductase; (S)-cis-N-methylstylopine,NADPH:oxygen oxidoreductase (14-hydroxylating); obsolete duplicate of rxn03215
anhydrotetracycline,NADPH:oxygen oxidoreductase (6-hydroxylating) (rxn02851): NADPH + O2 + H+ + Anhydrotetracycline => H2O + NADP + 12-Dehydrotetracycline. EC 1.14.13.38; KEGG R04060; MetaCyc ANHYDROTETRACYCLINE-MONOOXYGENASE-RXN; Rhea 11976, 11977, 11978, 11979; also called ATC oxygenase; anhydrotetracycline monooxygenase; anhydrotetracycline oxygenase
anhydrochlortetracycline,NADPH:oxygen oxidoreductase (6-hydroxylating) (rxn16055): NADPH + O2 + H+ + Anhydrochlortetracycline => H2O + NADP + 5a,11a-Dehydrochlortetracycline. EC 1.14.13.38; KEGG R09193
N-(omega)-Hydroxyarginine,NADPH:oxygen oxidoreductase (rxn00082): NADPH + O2 + 2 N-(omega)-Hydroxyarginine => NADP + 5 H+ + 2 Citrulline + 2 NO. EC 1.14.13.39; also called (nitric-oxide-forming); not balanced as written (CI:4)
L-Arginine,NADPH:oxygen oxidoreductase (nitric-oxide-forming) (rxn00399): NADPH + 3 O2 + 2 L-Arginine => 2 H2O + NADP + H+ + 2 Citrulline + 2 NO. EC 1.14.13.39
L-Arginine,NADPH:oxygen oxidoreductase (N-(omega)-hydroxyarginine-forming) (rxn00400): NADPH + O2 + L-Arginine + H+ => H2O + NADP + N-(omega)-Hydroxyarginine. EC 1.14.13.39; KEGG R00558
L-arginine,NADPH:oxygen oxidoreductase (nitric-oxide-forming) (rxn05859): NADPH + O2 + L-Arginine => NADP + 3 H+ + Citrulline + NO. EC 1.14.13.39; MetaCyc NITRIC-OXIDE-SYNTHASE-RXN; also called NADPH-diaphorase; NO synthase; endothelium-derived relaxation factor-forming enzyme; endothelium-derived relaxing factor synthase; not balanced as written (CI:3)
L-Arginine,NADPH:oxygen oxidoreductase (nitric-oxide-forming) (rxn14058): 3 NADPH + 4 O2 + 2 L-Arginine + H+ => 4 H2O + 3 NADP + 2 Citrulline + 2 NO. EC 1.14.13.39; KEGG R00557; MetaCyc NITRIC-OXIDE-SYNTHASE-RXN; Rhea 19897, 19898, 19899, 19900
anthranilyl-CoA,NADH:oxygen oxidoreductase (de-aromatizing) (rxn02808): 2 NADH + O2 + 2 H+ + Anthranilyl-CoA => H2O + 2 NAD + 2-Amino-5-oxo-cyclohex-1-enecarboxy-CoA. EC 1.14.13.40; KEGG R03998; MetaCyc ANTHRANILOYL-COA-MONOOXYGENASE-RXN; Rhea 15997, 15998, 15999, 16000; also called 2-aminobenzoyl-CoA monooxygenase/reductase; 2-aminobenzoyl-CoA,NAD(P)H:oxygen oxidoreductase (de-aromatizing); anthraniloyl coenzyme A reductase; anthraniloyl-CoA monooxygenase
anthranilyl-CoA,NADH:oxygen oxidoreductase (de-aromatizing) (rxn02809): 2 NADPH + O2 + 2 H+ + Anthranilyl-CoA => H2O + 2 NADP + 2-Amino-5-oxo-cyclohex-1-enecarboxy-CoA. EC 1.14.13.40; KEGG R03999; MetaCyc ANTHRANILOYL-COA-MONOOXYGENASE-RXN; Rhea 15993, 15994, 15995, 15996; also called 2-aminobenzoyl-CoA monooxygenase/reductase; 2-aminobenzoyl-CoA,NAD(P)H:oxygen oxidoreductase (de-aromatizing); anthraniloyl coenzyme A reductase; anthraniloyl-CoA monooxygenase
2-aminobenzoyl-CoA monooxygenase/reductase (rxn19169): O2 + 2 H+ + Anthranilyl-CoA + 2 NADH-P-OR-NOP <=> H2O + 2-Amino-5-oxo-cyclohex-1-enecarboxy-CoA + 2 NAD-P-OR-NOP. EC 1.14.13.40; MetaCyc ANTHRANILOYL-COA-MONOOXYGENASE-RXN; also called 2-aminobenzoyl-CoA,NAD(P)H:oxygen oxidoreductase (de-aromatizing); anthraniloyl coenzyme A reductase; anthraniloyl-CoA monooxygenase
L-tyrosine,NADPH:oxygen oxidoreductase (N-hydroxylating) (rxn00523): NADPH + O2 + L-Tyrosine => H2O + NADP + N-Hydroxy-L-tyrosine. EC 1.14.13.41; KEGG R00730; MetaCyc TYROSINE-N-MONOOXYGENASE-RXN; also called CYP79A1; Tyrosine N-hydroxylase; Tyrosine N-monooxygenase; tyrosine N-hydroxylase
N-hydroxy-L-tyrosine,NADPH:oxygen oxidoreductase (N-hydroxylating) (rxn03082): NADPH + O2 + H+ + N-Hydroxy-L-tyrosine => H2O + NADP + N,N-Dihydroxy-L-tyrosine. EC 1.14.13.41; KEGG R04460; MetaCyc RXN-7748; also called CYP79A1; L-tyrosine,NADPH:oxygen oxidoreductase (N-hydroxylating); tyrosine N-hydroxylase; tyrosine N-monooxygenase
R07190 (rxn04971): H+ + N,N-Dihydroxy-L-tyrosine => H2O + CO2 + (Z)-4-Hydroxyphenylacetaldehyde-oxime. EC 1.14.13.41; KEGG R07190; MetaCyc RXN-7749; also called CYP79A1; L-tyrosine,NADPH:oxygen oxidoreductase (N-hydroxylating); N,N-dihydroxy-L-tyrosine carboxy-lyase; tyrosine N-hydroxylase
R06585 (rxn11673): NADPH + O2 + 2 H+ + N-Hydroxy-L-tyrosine => 2 H2O + NADP + CO2 + (Z)-4-Hydroxyphenylacetaldehyde-oxime. EC 1.14.13.41; KEGG R06585
L-tyrosine,NADPH:oxygen oxidoreductase (N-hydroxylating, decarboxylating) (rxn13966): 2 NADPH + 2 O2 + 2 H+ + L-Tyrosine => 3 H2O + 2 NADP + CO2 + (Z)-4-Hydroxyphenylacetaldehyde-oxime. EC 1.14.13.41; KEGG R08656; MetaCyc RXN-13187; also called L-tyrosine,NADPH:oxygen oxidoreductase (N-hydroxylating,decarboxylating); tyrosine N-monooxygenase
CYP79A1 (rxn24420): NADPH + O2 + H+ + N-Hydroxy-L-tyrosine => H2O + NADP + N,N-Dihydroxy-L-tyrosine. EC 1.14.13.41; KEGG R04460; MetaCyc RXN-7748; also called L-tyrosine,NADPH:oxygen oxidoreductase (N-hydroxylating); N-hydroxy-L-tyrosine,NADPH:oxygen oxidoreductase (N-hydroxylating); tyrosine N-hydroxylase; tyrosine N-monooxygenase; obsolete duplicate of rxn03082, rxn28364, rxn32509
CYP79A1 (rxn24421): H+ + N,N-Dihydroxy-L-tyrosine => H2O + CO2 + (Z)-4-Hydroxyphenylacetaldehyde-oxime. EC 1.14.13.41; KEGG R07190; MetaCyc RXN-7749; also called L-tyrosine,NADPH:oxygen oxidoreductase (N-hydroxylating); N,N-dihydroxy-L-tyrosine carboxy-lyase; tyrosine N-hydroxylase; tyrosine N-monooxygenase; obsolete duplicate of rxn04971, rxn28365, rxn32743
CYP79A1 (rxn27401): NADPH + O2 + L-Tyrosine => H2O + NADP + N-Hydroxy-L-tyrosine. EC 1.14.13.41; KEGG R00730; MetaCyc TYROSINE-N-MONOOXYGENASE-RXN; also called L-Tyrosine,NADPH:oxygen oxidoreductase (N-hydroxylating); L-tyrosine,NADPH:oxygen oxidoreductase (N-hydroxylating); Tyrosine N-hydroxylase; Tyrosine N-monooxygenase; obsolete duplicate of rxn00523, rxn29938, rxn33232
CYP79A1 (rxn28364): NADPH + O2 + H+ + N-Hydroxy-L-tyrosine => H2O + NADP + N,N-Dihydroxy-L-tyrosine. EC 1.14.13.41; KEGG R04460; MetaCyc RXN-7748; also called L-tyrosine,NADPH:oxygen oxidoreductase (N-hydroxylating); N-hydroxy-L-tyrosine,NADPH:oxygen oxidoreductase (N-hydroxylating); tyrosine N-hydroxylase; tyrosine N-monooxygenase; obsolete duplicate of rxn03082, rxn24420, rxn32509
CYP79A1 (rxn28365): H+ + N,N-Dihydroxy-L-tyrosine => H2O + CO2 + (Z)-4-Hydroxyphenylacetaldehyde-oxime. EC 1.14.13.41; KEGG R07190; MetaCyc RXN-7749; also called L-tyrosine,NADPH:oxygen oxidoreductase (N-hydroxylating); N,N-dihydroxy-L-tyrosine carboxy-lyase; tyrosine N-hydroxylase; tyrosine N-monooxygenase; obsolete duplicate of rxn04971, rxn24421, rxn32743
Tyrosine N-hydroxylase (rxn29938): NADPH + O2 + L-Tyrosine => H2O + NADP + N-Hydroxy-L-tyrosine. EC 1.14.13.41; KEGG R00730; MetaCyc TYROSINE-N-MONOOXYGENASE-RXN; also called CYP79A1; L-Tyrosine,NADPH:oxygen oxidoreductase (N-hydroxylating); L-tyrosine,NADPH:oxygen oxidoreductase (N-hydroxylating); Tyrosine N-monooxygenase; obsolete duplicate of rxn00523, rxn27401, rxn33232
N-hydroxy-L-tyrosine,NADPH:oxygen oxidoreductase (N-hydroxylating) (rxn32509): NADPH + O2 + H+ + N-Hydroxy-L-tyrosine => H2O + NADP + N,N-Dihydroxy-L-tyrosine. EC 1.14.13.41; KEGG R04460; MetaCyc RXN-7748; also called CYP79A1; L-tyrosine,NADPH:oxygen oxidoreductase (N-hydroxylating); tyrosine N-hydroxylase; tyrosine N-monooxygenase; obsolete duplicate of rxn03082, rxn24420, rxn28364
RXN-7749 (rxn32743): H+ + N,N-Dihydroxy-L-tyrosine => H2O + CO2 + (Z)-4-Hydroxyphenylacetaldehyde-oxime. EC 1.14.13.41; KEGG R07190; MetaCyc RXN-7749; also called CYP79A1; L-tyrosine,NADPH:oxygen oxidoreductase (N-hydroxylating); N,N-dihydroxy-L-tyrosine carboxy-lyase; tyrosine N-hydroxylase; obsolete duplicate of rxn04971, rxn24421, rxn28365
Tyrosine N-monooxygenase (rxn33232): NADPH + O2 + L-Tyrosine => H2O + NADP + N-Hydroxy-L-tyrosine. EC 1.14.13.41; KEGG R00730; MetaCyc TYROSINE-N-MONOOXYGENASE-RXN; also called CYP79A1; L-Tyrosine,NADPH:oxygen oxidoreductase (N-hydroxylating); L-tyrosine,NADPH:oxygen oxidoreductase (N-hydroxylating); Tyrosine N-hydroxylase; obsolete duplicate of rxn00523, rxn27401, rxn29938
R02708 (rxn01954): NADPH + O2 + H+ + 4-Hydroxybenzyl cyanide => H2O + NADP + 4-Hydroxymandelonitrile. EC 1.14.13.42; KEGG R02708; MetaCyc 1.14.13.42-RXN; also called (2-hydroxylating); 4-hydroxyphenylacetonitrile hydroxylase; 4-hydroxyphenylacetonitrile monooxygenase; 4-hydroxyphenylacetonitrile,NADPH:oxygen oxidoreductase
questin,NADPH:oxygen oxidoreductase (hydroxylating, anthraquinone-ring-opening) (rxn01744): NADPH + O2 + Questin => NADP + Demethylsulochrin. EC 1.14.13.43; KEGG R02417; MetaCyc QUESTIN-MONOOXYGENASE-RXN; Rhea 10836, 10837, 10838, 10839; also called anthraquinone-ring-opening); questin monooxygenase; questin oxygenase; questin,NADPH:oxygen oxidoreductase (hydroxylating,
2-hydroxybiphenyl,NADH:oxygen oxidoreductase (3-hydroxylating) (rxn02786): NADH + O2 + H+ + 2-Biphenylol => H2O + NAD + 3-Phenylcatechol. EC 1.14.13.44; KEGG R03964; MetaCyc 2-HYDROXYBIPHENYL-3-MONOOXYGENASE-RXN; Rhea 11996, 11997, 11998, 11999; also called 2-hydroxybiphenyl 3-monooxygenase
2,2'-dihydroxybiphenyl-3-monooxygenase (rxn23423): NADH + O2 + H+ + 2,2'-Dihydroxybiphenyl => H2O + NAD + 2,2',3-Trihydroxybiphenyl. EC 1.14.13.44; MetaCyc RXN-13150; Rhea 63512, 63513, 63514, 63515
(-)-menthol,NADPH:oxygen oxidoreductase (8-hydroxylating) (rxn01567): NADPH + O2 + H+ + L-Menthol => H2O + NADP + p-Menthane-3,8-diol. EC 1.14.13.46; KEGG R02178; MetaCyc --MENTHOL-MONOOXYGENASE-RXN; Rhea 11648, 11649, 11650, 11651; also called (-)-menthol monooxygenase; l-menthol monooxygenase
(-)-limonene,NADPH:oxygen oxidoreductase (3-hydroxylating) (rxn01787): NADPH + O2 + H+ + Limonene => H2O + NADP + (-)-trans-Isopiperitenol. EC 1.14.13.47; KEGG R02469; MetaCyc --LIMONENE-3-MONOOXYGENASE-RXN; also called (-)-limonene 3-hydroxylase; (-)-limonene 3-monooxygenase; (S)-limonene 3-monooxygenase; (S)-limonene,NADPH:oxygen oxidoreductase (3-hydroxylating)
(-)-Limonene,NADPH:oxygen oxidoreductase (6-hydroxylating) (rxn01786): NADPH + O2 + H+ + Limonene => H2O + NADP + (-)-trans-Carveol. EC 1.14.13.48; KEGG R02468; MetaCyc --LIMONENE-6-MONOOXYGENASE-RXN; also called (-)-limonene 6-hydroxylase; (-)-limonene 6-monooxygenase; (S)-limonene 6-monooxygenase; (S)-limonene,NADPH:oxygen oxidoreductase (6-hydroxylating)
(-)-limonene 6-hydroxylase (rxn25591): NADPH + O2 + H+ + Limonene => H2O + NADP + (4R,6R)-cis-Carveol. EC 1.14.13.48; MetaCyc RXN-9465; also called (-)-limonene 6-monooxygenase
(-)-limonene 6-hydroxylase (rxn27448): NADPH + O2 + H+ + Limonene => H2O + NADP + (+)-trans-Carveol. EC 1.14.13.48; also called (-)-limonene 6-monooxygenase
(-)-Limonene,NADPH:oxygen oxidoreductase (7-hydroxylating) (rxn01788): NADPH + O2 + H+ + Limonene => H2O + NADP + Perillyl alcohol. EC 1.14.13.49; KEGG R02470; MetaCyc --LIMONENE-7-MONOOXYGENASE-RXN; also called (-)-limonene 7-monooxygenase; (-)-limonene hydroxylase; (-)-limonene monooxygenase; (S)-limonene 7-monooxygenase
Pentachlorophenol,NADPH:oxygen oxidoreductase (hydroxylating, (rxn02799): 2 NADPH + O2 + 2 H+ + PCP => 2 NADP + Cl- + Tetrachlorohydroquinone. EC 1.14.13.50; also called dechloronating); not balanced as written (MI:H:-3/O:-1|CI:-1)
tetrachlorophenol,NADPH:oxygen oxidoreductase (hydroxylating) (rxn04972): NADPH + O2 + H+ + 2,3,5,6-Tetrachlorophenol => H2O + NADP + Tetrachlorohydroquinone. EC 1.14.13.50; KEGG R07191; MetaCyc RXN-8670; Rhea 11440, 11441, 11442, 11443; also called PCB 4-monooxygenase; PCB4MO; PCP hydroxylase; PcpB
Pentachlorophenol,NADPH:oxygen oxidoreductase (hydroxylating, dechloronating) (rxn06545): 2 NADPH + O2 + H+ + PCP => H2O + 2 NADP + Cl- + Tetrachlorohydroquinone. EC 1.14.13.50; KEGG R03982; MetaCyc PCP4MONO-RXN; also called PCP hydroxylase; pentachlorophenol dehalogenase; pentachlorophenol hydroxylase; pentachlorophenol monooxygenase
bromoxynil,NADPH:oxygen oxidoreductase (rxn07593): 2 NADPH + O2 + 3 H+ + Bromoxynil => H2O + 2 NADP + HCN + 2,6-Dibromohydroquinone. EC 1.14.13.50, 2.7.1.59, 3.2.1.14, 3.2.1.165, 4.1.3.3, 4.2.1.66, 5.1.3.8; KEGG R01201, R01206, R01207, R01408, R01410, R01811; MetaCyc ACNEULY-RXN, CYANIDE-HYDRATASE-RXN, N-ACETYLGLUCOSAMINE-KINASE-RXN, RXN-16006; BiGG ACGAMK, ACNML; also called ATP:N-acetyl-D-glucosamine 6-phosphotransferase; Formamide hydro-lyase; N-Acetylneuraminate lyase; N-Acetylneuraminate pyruvate-lyase